Organism: Staphylococcus aureus (strain bovine RF122 / ET3-1)

Sub-pathway: riboflavin from 2-hydroxy-3-oxobutyl phosphate and 5-amino-6-(D-ribitylamino)uracil
Step 1 of 2: 6,7-dimethyl-8-ribityllumazine synthase, gene ribH (SAB1625c), UniProt Q2YTM0, EC 2.5.1.78
  (2S)-2-hydroxy-3-oxobutyl phosphate + 5-amino-6-(D-ribitylamino)uracil = 6,7-dimethyl-8-(1-D-ribityl)lumazine + phosphate + 2 H2O + H(+) [RHEA:26152]
  Evidence for the pathway: by sequence model

Pathway: riboflavin biosynthesis (cofactor biosynthesis) in Staphylococcus aureus (strain bovine RF122 / ET3-1).
